UMP biosynthesis via salvage pathway in Staphylococcus aureus (strain JH9)

Class: Pyrimidine metabolism

Sub-pathway: UMP from uracil
Step 1 of 1: Uracil phosphoribosyltransferase, gene upp (SaurJH9_2148), UniProt A5IUQ7, EC 2.4.2.9
  UMP + diphosphate = 5-phospho-alpha-D-ribose 1-diphosphate + uracil [RHEA:13017]
  Cofactors: Mg(2+)
  Regulation: Allosterically activated by GTP.
  Evidence for the pathway: by sequence model

Sub-pathway: UMP from uridine
Step 1 of 1: Uridine kinase, gene udk (SaurJH9_1668), UniProt A5ITD6, EC 2.7.1.48
  uridine + ATP = UMP + ADP + H(+) [RHEA:16825]
  cytidine + ATP = CMP + ADP + H(+) [RHEA:24674]
  Location: Cytoplasm
  Evidence for the pathway: by sequence model
